trehalose biosynthesis V

Source: MetaCyc pathway diagram

Processes:
1. a glycogen + H2O => a maltodextrin
   catalysed by: TreX
2. a maltodextrin => a maltooligosyl-trehalose
   catalysed by: TreY (inhibited by Hg2+, Cu2+)
3. H2O + a maltooligosyl-trehalose => a maltodextrin + α,α-trehalose
   catalysed by: TreZ (inhibited by Hg2+, Cu2+, Zn2+, Pb2+, Fe2+); TreZ (inhibited by Hg2+, Cu2+, Zn2+, Fe2+)

Identifier: PWY-2661
